WP5241 (SBML model, repository egonw/lipidmaps-wp-curation)
Converted automatically from a diagram. The converter did not recognize some arrows, so a reaction below may stand for an inhibition or another kind of link.

Human mitochondrial beta-oxidation
[CONVERSION:id31005] Interaction is not connected [CONVERSION:idee391725] Interaction is not connected [CONVERSION:idee3f121] Interaction is not connected [LINE:id218980] Invalid interaction type. [LINE:id218982] Invalid interaction type. [LINE:id218976] Invalid interaction type. [LINE:id218978] Invalid interaction type. [LINE:id219018] Invalid interaction type. [LINE:id219010] Invalid interaction type. [LINE:id219012] Invalid interaction type. [LINE:id219014] Invalid interaction type. [LINE:id219016] Invalid interaction type. [LINE:id219008] Invalid interaction type.


Species
- 3-oxo-5Z-dodecenoyl-CoA: symbol species_0; initial 0
- ECHS1: symbol species_1; initial 0; UniProt P30084 ECHS1
- ACAA2: symbol species_2; initial 0; UniProt P42765 ACAA2
- 3-oxo-9Z-hexadecenoyl-CoA: symbol species_3; initial 0
- DECR1: symbol species_4; initial 0; UniProt Q16698 DECR1
- 3S-Hydroxy-6Z,9Z,12Z,15Z-octadecatetraenoyl-CoA: symbol species_5; initial 0
- 7Z,10Z-hexadecadienoyl-CoA: symbol species_6; initial 0
- 3S-Hydroxy-7Z,10Z,13Z-hexadecatrienoyl-CoA: symbol species_7; initial 0
- 3oxo-7Z,10Z,13Z-hexadecatrienoyl-CoA: symbol species_8; initial 0
- ACADSB: symbol species_9; initial 0; UniProt P45954 ACADSB
- HSD17B10: symbol species_10; initial 0; UniProt Q99714 HSD17B10
- Myristic acid: symbol species_11; initial 0
- Long-chain-fatty-acid--CoA ligase: symbol species_12; initial 0
- 3-oxo-7Z,10Z-hexadecadienoyl-CoA: symbol species_13; initial 0
- 3-oxo-Hydroxy-5Z,8Z,11Z,14Z,17Z-eicosapentaenoyl-CoA: symbol species_14; initial 0
- 2E,6Z,9Z,12Z-octadecatetraenoyl-CoA: symbol species_15; initial 0
- 3-oxo-oleoyl-CoA: symbol species_16; initial 0
- 5Z,8Z,11Z-tetradecatrienoyl-CoA: symbol species_17; initial 0
- 3S-Hydroxymyristoyl-CoA: symbol species_18; initial 0
- 3-oxo-6Z,9Z,12Z,15Z-octadecatetraenoyl-CoA: symbol species_19; initial 0
- 3-oxo-arachidonoyl-CoA
: symbol species_20; initial 0
- EHHADH: symbol species_21; initial 0; UniProt Q08426 EHHADH
- 3-oxo-dodecadienoyl-CoA: symbol species_22; initial 0
- gamma-Linolenic acid: symbol species_23; initial 0
- ECI1: symbol species_24; initial 0; UniProt P42126 ECI1
- Lauric acid: symbol species_25; initial 0
- 3S-hydroxy-5Z,8Z-tetradecadienoyl-CoA: symbol species_26; initial 0
- 2E,4Z,7Z-decatrienoyl-CoA: symbol species_27; initial 0
- 5Z-octenoyl-CoA: symbol species_28; initial 0
- Octanoyl-CoA: symbol species_29; initial 0
- 3S-hydroxybutanoyl-CoA: symbol species_30; initial 0
- 3-oxo-5Z-tetradecenoyl-CoA: symbol species_31; initial 0
- 3S-hydroxypalmitoyl-CoA: symbol species_32; initial 0
- 3S-hydroxy-9Z,12Z-octadecadienoyl-CoA: symbol species_33; initial 0
- 2E,7Z,10Z,13Z-hexadecatetraenoyl-CoA: symbol species_34; initial 0
- 3S-Hydroxy-7Z-decenoyl-CoA: symbol species_35; initial 0
- 3Z-dodecenoyl-CoA: symbol species_36; initial 0
- myristoyl-CoA: symbol species_37; initial 0
- 7Z,10Z,13Z-hexadecatrienoyl-CoA: symbol species_38; initial 0
- 7Z-hexadecenoyl-CoA: symbol species_39; initial 0
- 3E,7Z,10Z-hexadecatrienoyl-CoA: symbol species_40; initial 0
- 2E,5Z,8Z-tetradecatrienoyl-CoA: symbol species_41; initial 0
- 3S-Hydroxy-6Z-dodecenoyl-CoA: symbol species_42; initial 0
- 2E-9Z-hexadecadienoyl-CoA: symbol species_43; initial 0
- 2E-tetradecenoyl-CoA: symbol species_44; initial 0
- 3S-hydroxy-5Z-tetradecadienoyl-CoA: symbol species_45; initial 0
- 3-oxo-octanoyl-CoA: symbol species_46; initial 0
- 2E,7Z-decadienoyl-CoA: symbol species_47; initial 0
- 3-oxo-7Z,10Z,13Z,16Z,19Z-docosapentaenoyl-CoA: symbol species_48; initial 0
- 3S-hydroxy-7Z-tetradecadienoyl-CoA: symbol species_49; initial 0
- 3-oxo-myristoyl-CoA: symbol species_50; initial 0
- 3S-hydroxylauroyl-CoA: symbol species_51; initial 0
- 3-oxo-7Z-tetradecadienoyl-CoA: symbol species_52; initial 0
- 3Z,6Z-dodecadienoyl-CoA: symbol species_53; initial 0
- ACSL3: symbol species_54; initial 0; UniProt O95573 ACSL3
- 9Z-palmitoleic acid: symbol species_55; initial 0
- 3S-Hydroxy-arachidonoyl-CoA: symbol species_56; initial 0
- 3S-Hydroxy-dodecadienoyl-CoA: symbol species_57; initial 0
- 3-oxo-butanoyl-CoA: symbol species_58; initial 0
- 3S-Hydroxy-7Z-hexadecenoyl-CoA: symbol species_59; initial 0
- 3S-Hydroxy-9Z-hexadecenoyl-CoA: symbol species_60; initial 0
- 3S-Hydroxy-5Z-dodecenoyl-CoA: symbol species_61; initial 0
- 2E-Dodecenoyl-CoA: symbol species_62; initial 0
- 3-oxo-lauroyl-CoA: symbol species_63; initial 0
- 3-oxostearoyl-CoA: symbol species_64; initial 0
- 2E,4Z,7Z,10Z-hexadecatetraenoyl-CoA: symbol species_65; initial 0
- 2E,5Z,8Z,11Z-tetradecatetraenoyl-CoA: symbol species_66; initial 0
- 3Z-hexenoyl-CoA: symbol species_67; initial 0
- Palmitic acid: symbol species_68; initial 0
- 2E-Octadecenoyl-CoA: symbol species_69; initial 0
- 3-Oxohexanoyl-CoA: symbol species_70; initial 0
- oleoyl-CoA: symbol species_71; initial 0
- 2E,5Z,8Z,11Z,14Z,17Z-eicosahexaenoyl-CoA: symbol species_72; initial 0
- Docosahexaenoic acid: symbol species_73; initial 0
- 3E-decenoyl-CoA: symbol species_74; initial 0
- 2E,9Z-octadecadienoyl-CoA: symbol species_75; initial 0
- Linoleoyl-CoA: symbol species_76; initial 0
- 2E-butanoyl-CoA: symbol species_77; initial 0
- 4Z,7Z,10Z-hexadecatrienoyl-CoA: symbol species_78; initial 0
- Linoleic acid: symbol species_79; initial 0
- 2E,7Z,10Z-hexadecatrienoyl-CoA: symbol species_80; initial 0
- 2E,5Z-octadienoyl-CoA: symbol species_81; initial 0
- 3S-hydroxy-7Z,10Z-hexadecadienoyl-CoA: symbol species_82; initial 0
- 4Z,7Z,10Z,13Z-hexadecatetraenoyl-CoA: symbol species_83; initial 0
- 9Z,12Z,15Z-octadecatrienoyl-CoA: symbol species_84; initial 0
- 5Z,8Z-tetradecadienoyl-CoA: symbol species_85; initial 0
- 2E,6Z-dodecadienoyl-CoA: symbol species_86; initial 0
- 3-oxo-7Z-hexadecenoyl-CoA: symbol species_87; initial 0
- Oleic acid: symbol species_88; initial 0
- 2E-hexadecenoyl-CoA: symbol species_89; initial 0
- 2E-Decenoyl-CoA: symbol species_90; initial 0
- 2E,7Z-tetradecadienoyl-CoA: symbol species_91; initial 0
- 2E,4Z,7Z,10Z,13Z-hexadecapentaenoyl-CoA: symbol species_92; initial 0
- 3S-hydroxyhexanoyl-CoA: symbol species_93; initial 0
- Decanoyl-CoA: symbol species_94; initial 0
- 5Z,8Z,11Z,14Z,17Z-eicosapentaenoyl-CoA: symbol species_95; initial 0
- Lauroyl-CoA: symbol species_96; initial 0
- 5Z-tetradecenoyl-CoA: symbol species_97; initial 0
- Stearic acid: symbol species_98; initial 0
- 3E,7Z-decadienoyl-CoA: symbol species_99; initial 0
- 3-oxo-6Z-dodecenoyl-CoA: symbol species_100; initial 0
- 2E,5Z,8Z,11Z,14Z-eicosapentaenoyl-CoA: symbol species_101; initial 0
- 3-oxopalmitoyl-CoA: symbol species_102; initial 0
- 3Z,6Z,9Z,12Z-octadecatetraenoyl-CoA: symbol species_103; initial 0
- 3Z-decenoyl-CoA: symbol species_104; initial 0
- 5Z,8Z,11Z,14Z,17Z-eicosapentaenoic acid: symbol species_105; initial 0
- 5Z-dodecenoyl-CoA: symbol species_106; initial 0
- 2E,6Z,9Z,12Z,15Z-octadecapentaenoyl-CoA: symbol species_107; initial 0
- 9-palmitoleoyl-CoA: symbol species_108; initial 0
- Stearoyl-CoA: symbol species_109; initial 0
- (2E,9Z,12Z)-octadecatrienoyl-CoA: symbol species_110; initial 0
- 3-oxo-5Z,8Z,11Z-tetradecatrienoyl-CoA: symbol species_111; initial 0
- 3-oxo-5Z,8Z-tetradecadienoyl-CoA: symbol species_112; initial 0
- 3-oxo-decanoyl-CoA: symbol species_113; initial 0
- Palmitoyl-CoA: symbol species_114; initial 0
- ACADL: symbol species_115; initial 0; UniProt P28330 ACADL
- 3-oxo-gamma-linoleoyl-CoA: symbol species_116; initial 0
- 4Z,7Z-decadienoyl-CoA: symbol species_117; initial 0
- 3S-hydroxy-gamma-linoleoyl-CoA: symbol species_118; initial 0
- 3-oxo-9Z,12Z,15Z-octadecatrienoyl-CoA: symbol species_119; initial 0
- 3S-hydroxy-octanoyl-CoA: symbol species_120; initial 0
- 2E,7Z-hexadacadienoyl-CoA: symbol species_121; initial 0
- 7Z-tetradecenoyl-CoA: symbol species_122; initial 0
- 3-oxo-5Z-octenoyl-CoA: symbol species_123; initial 0
- 2E,5Z-tetradecadienoyl-CoA: symbol species_124; initial 0
- 3S-Hydroxy-5Z,8Z,11Z-tetradecatrienoyl-CoA: symbol species_125; initial 0
- alpha-Linolenic acid: symbol species_126; initial 0
- 2E,6Z,9Z-dodecatrienoyl-CoA: symbol species_127; initial 0
- 3E,7Z,10Z,13Z-hexadecatetraenoyl-CoA: symbol species_128; initial 0
- gamma-linolenoyl-CoA: symbol species_129; initial 0
- 2E,9Z,12Z,15Z-octadecatetraenoyl-CoA: symbol species_130; initial 0
- 2E,5Z-dodecadienoyl-CoA: symbol species_131; initial 0
- 3S-hydroxy-9Z,12Z,15Z-octadecatrienoyl-CoA: symbol species_132; initial 0
- docosahexaenoyl-CoA: symbol species_133; initial 0
- Arachidonic acid: symbol species_134; initial 0
- Butyryl-CoA: symbol species_135; initial 0
- 3Z,6Z,9Z-dodecatrienoyl-CoA: symbol species_136; initial 0
- 3S-hydroxy-7Z,10Z,13Z,16Z,19Z-docosapentaenoyl-CoA: symbol species_137; initial 0
- 3Z,6Z,9Z,12Z,15Z-octadecapentaenoyl-CoA: symbol species_138; initial 0
- 2E,7Z,10Z,13Z,16Z,19Z-docosahexaenoyl-CoA: symbol species_139; initial 0
- 2E,4E,7Z,10Z,13Z,16Z,19Z-Docosaheptaenoyl-CoA: symbol species_140; initial 0
- (9Z,12Z)-3-oxolinoleoyl-CoA: symbol species_141; initial 0
- Acetyl-CoA: symbol species_142; initial 0
- 4Z-decenoyl-CoA: symbol species_143; initial 0
- 3S-hydroxy-decanoyl-CoA: symbol species_144; initial 0
- 2E-octanoyl-CoA: symbol species_145; initial 0
- 3S-Hydroxy-oleoyl-CoA: symbol species_146; initial 0
- 3S-Hydroxy-5Z,8Z,11Z,14Z,17Z-eicosapentaenoyl-CoA: symbol species_147; initial 0
- Hexanoyl-CoA: symbol species_148; initial 0
- 2E-hexenoyl-CoA: symbol species_149; initial 0
- 3-oxo-7Z-decenoyl-CoA: symbol species_150; initial 0
- 3S-hydroxystearoyl-CoA: symbol species_151; initial 0
- 3E,7Z,10Z,13Z,16Z,19Z-docosahexaenoyl-CoA: symbol species_152; initial 0
- 2E,4Z-decadienoyl-CoA: symbol species_153; initial 0
- Arachidonyl-CoA: symbol species_154; initial 0
- 3S-Hydroxy-5Z-octenoyl-CoA: symbol species_155; initial 0

Reactions
1. iddc8e2247 (biochemical reaction): 3-oxo-9Z-hexadecenoyl-CoA => 7Z-tetradecenoyl-CoA
2. id219010: 3-oxo-7Z-tetradecadienoyl-CoA <=> 5Z-dodecenoyl-CoA
   3-ketoacyl-CoA thiolase
3. id89e78ed6 (biochemical reaction): 2E,7Z,10Z,13Z-hexadecatetraenoyl-CoA => 3S-Hydroxy-7Z,10Z,13Z-hexadecatrienoyl-CoA
   catalyst: ECHS1
   PMID 26251176
4. id7afcb43b (biochemical reaction): Lauric acid => Lauroyl-CoA
5. id218978: 5Z-octenoyl-CoA <=> 2E,5Z-octadienoyl-CoA
   catalyst: ACADSB
   PMID 7698750
   acyl-CoA dehydrogenase
6. id4fe967cc (biochemical reaction): 3-oxo-octanoyl-CoA => Hexanoyl-CoA
   catalyst: ACAA2
   rhea 31205
7. id604db38e (biochemical reaction): 3Z,6Z,9Z,12Z,15Z-octadecapentaenoyl-CoA => 2E,6Z,9Z,12Z,15Z-octadecapentaenoyl-CoA
8. id85164732 (biochemical reaction): 3-oxo-5Z,8Z-tetradecadienoyl-CoA => 3Z,6Z-dodecadienoyl-CoA
   catalyst: ACAA2
9. id944b345 (biochemical reaction): 2E,4Z-decadienoyl-CoA => 3E-decenoyl-CoA
10. id348b25d7 (biochemical reaction): 2E,6Z,9Z,12Z,15Z-octadecapentaenoyl-CoA => 3S-Hydroxy-6Z,9Z,12Z,15Z-octadecatetraenoyl-CoA
11. id219014: 2E,5Z-dodecadienoyl-CoA <=> 3S-Hydroxy-5Z-dodecenoyl-CoA
   catalyst: ECHS1
   PMID 26251176
   enoyl-CoA hydratase
12. id96513005 (biochemical reaction): 3S-hydroxy-9Z,12Z,15Z-octadecatrienoyl-CoA => 3-oxo-9Z,12Z,15Z-octadecatrienoyl-CoA
13. id7a572888 (biochemical reaction): 3S-hydroxystearoyl-CoA => 3-oxostearoyl-CoA
14. id717df972 (biochemical reaction): 2E-9Z-hexadecadienoyl-CoA => 3S-Hydroxy-9Z-hexadecenoyl-CoA
   catalyst: ECHS1
   PMID 26251176
15. id34ed38bd (biochemical reaction): 3E,7Z-decadienoyl-CoA => 2E,7Z-decadienoyl-CoA
   catalyst: ECI1
   PMID 7818490
16. id4a69f6c0 (biochemical reaction): 3-oxo-myristoyl-CoA => Lauroyl-CoA
   catalyst: ACAA2
   rhea 31093
17. idf64fcd36 (biochemical reaction): 2E,6Z-dodecadienoyl-CoA => 3S-Hydroxy-6Z-dodecenoyl-CoA
   catalyst: ECHS1
   PMID 26251176
18. id4f6666f5 (biochemical reaction): 5Z,8Z-tetradecadienoyl-CoA => 2E,5Z,8Z-tetradecatrienoyl-CoA
19. ide75f7f1d (biochemical reaction): 3S-Hydroxy-7Z-hexadecenoyl-CoA => 3-oxo-7Z-hexadecenoyl-CoA
20. ide62a0c1a (biochemical reaction): 3S-hydroxy-octanoyl-CoA => 3-oxo-octanoyl-CoA
   catalyst: HSD17B10
   PMID 9553139
21. idfdd47359 (biochemical reaction): 2E-tetradecenoyl-CoA => 3S-Hydroxymyristoyl-CoA
   catalyst: ECHS1
   PMID 26251176
22. id25ac35e7 (biochemical reaction): 3Z-hexenoyl-CoA => 2E-hexenoyl-CoA
   catalyst: ECI1
   rhea 457749, PMID 7818490
23. id46e7322f (biochemical reaction): 7Z-tetradecenoyl-CoA => 2E,7Z-tetradecadienoyl-CoA
24. id49b0aa2d (biochemical reaction): 3-oxo-7Z,10Z,13Z,16Z,19Z-docosapentaenoyl-CoA => 5Z,8Z,11Z,14Z,17Z-eicosapentaenoyl-CoA
25. idd8b6ec90 (biochemical reaction): Palmitoyl-CoA => 2E-hexadecenoyl-CoA
   rhea 43448
26. idc2731103 (biochemical reaction): 3S-hydroxy-5Z,8Z-tetradecadienoyl-CoA => 3-oxo-5Z,8Z-tetradecadienoyl-CoA
   catalyst: HSD17B10
   PMID 9553139
27. id3a2d31ff (biochemical reaction): 7Z,10Z,13Z-hexadecatrienoyl-CoA => 2E,7Z,10Z,13Z-hexadecatetraenoyl-CoA
28. ide3e0849b (biochemical reaction): myristoyl-CoA => 2E-tetradecenoyl-CoA
   catalyst: ACADSB
   rhea 40183, PMID 7698750
29. id35e05d4b (biochemical reaction): (9Z,12Z)-3-oxolinoleoyl-CoA => 7Z,10Z-hexadecadienoyl-CoA
30. id6dba0d17 (biochemical reaction): 2E-Decenoyl-CoA => 3S-hydroxy-decanoyl-CoA
   catalyst: ECHS1
   PMID 26251176
31. id1feff064 (biochemical reaction): gamma-Linolenic acid => gamma-linolenoyl-CoA
   catalyst: Long-chain-fatty-acid--CoA ligase
32. id219012: 5Z-dodecenoyl-CoA <=> 2E,5Z-dodecadienoyl-CoA
   acyl-CoA dehydrogenase
33. idee4820fe (biochemical reaction): oleoyl-CoA => 2E,9Z-octadecadienoyl-CoA
34. id563c3766 (biochemical reaction): Hexanoyl-CoA => 2E-hexenoyl-CoA
   catalyst: ACADSB
   rhea 43464, PMID 7698750
35. id3780a43 (biochemical reaction): 3-oxo-6Z-dodecenoyl-CoA => 4Z-decenoyl-CoA
   catalyst: ACAA2
36. id1ff37634 (biochemical reaction): 3S-hydroxy-decanoyl-CoA => 3-oxo-decanoyl-CoA
   catalyst: HSD17B10
   rhea 31188, PMID 9553139
37. id1a0b2b9a (biochemical reaction): 5Z,8Z,11Z,14Z,17Z-eicosapentaenoyl-CoA => 2E,5Z,8Z,11Z,14Z,17Z-eicosahexaenoyl-CoA
38. id83b896e7 (biochemical reaction): 7Z-hexadecenoyl-CoA => 2E,7Z-hexadacadienoyl-CoA
   rhea 47433
39. id173ed496 (biochemical reaction): Lauroyl-CoA => 2E-Dodecenoyl-CoA
   catalyst: ACADSB
   rhea 47296, PMID 7698750
40. idc3ce772b (biochemical reaction): 3S-Hydroxy-9Z-hexadecenoyl-CoA => 3-oxo-9Z-hexadecenoyl-CoA
41. idf34d486f (biochemical reaction): Myristic acid => myristoyl-CoA
   catalyst: Long-chain-fatty-acid--CoA ligase
42. idc52fc48f (biochemical reaction): 3S-Hydroxy-7Z-decenoyl-CoA => 3-oxo-7Z-decenoyl-CoA
   catalyst: HSD17B10
   PMID 9553139
43. id218982: 3S-Hydroxy-5Z-octenoyl-CoA <=> 3-oxo-5Z-octenoyl-CoA
   catalyst: HSD17B10
   PMID 9553139
   3-hydroxyacyl-CoA dehydrogenase
44. id707a144e (biochemical reaction): 4Z,7Z,10Z-hexadecatrienoyl-CoA => 2E,4Z,7Z,10Z-hexadecatetraenoyl-CoA
45. id4a782c67 (biochemical reaction): 2E,5Z-tetradecadienoyl-CoA => 3S-hydroxy-5Z-tetradecadienoyl-CoA
46. id551d4cd3 (biochemical reaction): 3-oxo-lauroyl-CoA => Decanoyl-CoA
   catalyst: ACAA2
   rhea 31185
47. ida75fc170 (biochemical reaction): 3-oxo-6Z,9Z,12Z,15Z-octadecatetraenoyl-CoA => 4Z,7Z,10Z,13Z-hexadecatetraenoyl-CoA
48. idb78aa76d (biochemical reaction): 2E,6Z,9Z-dodecatrienoyl-CoA => 3S-Hydroxy-dodecadienoyl-CoA
   catalyst: ECHS1
   PMID 26251176
49. id11e04ec5 (biochemical reaction): 3S-Hydroxy-6Z-dodecenoyl-CoA => 3-oxo-6Z-dodecenoyl-CoA
   catalyst: HSD17B10
   PMID 9553139
50. id692e6111 (biochemical reaction): 3S-hydroxy-7Z,10Z,13Z,16Z,19Z-docosapentaenoyl-CoA => 3-oxo-7Z,10Z,13Z,16Z,19Z-docosapentaenoyl-CoA
51. id23225be (biochemical reaction): Stearoyl-CoA => 2E-Octadecenoyl-CoA
   rhea 47240
52. id27c72bed (biochemical reaction): 3E-decenoyl-CoA => 2E-Decenoyl-CoA
   catalyst: EHHADH
   rhea 45753
53. id5815b93 (biochemical reaction): 3-oxo-dodecadienoyl-CoA => 4Z,7Z-decadienoyl-CoA
   catalyst: ACAA2
54. id16848e80 (biochemical reaction): 2E,4Z,7Z-decatrienoyl-CoA => 3E,7Z-decadienoyl-CoA
   catalyst: DECR1
   PMID 15531764
55. id1cc1e10e (biochemical reaction): 4Z,7Z-decadienoyl-CoA => 2E,4Z,7Z-decatrienoyl-CoA
   catalyst: ACADSB
   PMID 7698750
56. id3ae3fe3c (biochemical reaction): 2E-Octadecenoyl-CoA => 3S-hydroxystearoyl-CoA
57. ida8759284 (biochemical reaction): Oleic acid => oleoyl-CoA
   catalyst: Long-chain-fatty-acid--CoA ligase
58. id72ff98b2 (biochemical reaction): 3-oxo-gamma-linoleoyl-CoA => 4Z,7Z,10Z-hexadecatrienoyl-CoA
59. id219018: 3-oxo-5Z-dodecenoyl-CoA <=> 3Z-decenoyl-CoA
   3-ketoacyl-CoA thiolase
60. id920d045e (biochemical reaction): 5Z-tetradecenoyl-CoA => 2E,5Z-tetradecadienoyl-CoA
   catalyst: ACADL
   rhea 47449
61. id20d916fc (biochemical reaction): 2E,4Z,7Z,10Z-hexadecatetraenoyl-CoA => 3E,7Z,10Z-hexadecatrienoyl-CoA
62. id1db9da69 (biochemical reaction): 2E-hexenoyl-CoA => 3S-hydroxyhexanoyl-CoA
   catalyst: ECHS1
   rhea 30549, PMID 26251176
63. id7d3a795c (biochemical reaction): 3S-hydroxy-7Z,10Z-hexadecadienoyl-CoA => 3-oxo-7Z,10Z-hexadecadienoyl-CoA
   catalyst: HSD17B10
   PMID 9553139
64. id88c1b843 (biochemical reaction): 2E,4E,7Z,10Z,13Z,16Z,19Z-Docosaheptaenoyl-CoA => 3E,7Z,10Z,13Z,16Z,19Z-docosahexaenoyl-CoA
65. idc07657ea (biochemical reaction): 3S-Hydroxy-6Z,9Z,12Z,15Z-octadecatetraenoyl-CoA => 3-oxo-6Z,9Z,12Z,15Z-octadecatetraenoyl-CoA
66. id19f0d8be (biochemical reaction): Arachidonyl-CoA => 2E,5Z,8Z,11Z,14Z-eicosapentaenoyl-CoA
67. idc947cfb8 (biochemical reaction): gamma-linolenoyl-CoA => 2E,6Z,9Z,12Z-octadecatetraenoyl-CoA
68. id118c02cb (biochemical reaction): 3Z,6Z-dodecadienoyl-CoA => 2E,6Z-dodecadienoyl-CoA
   catalyst: ECI1
   PMID 7818490
69. id613e5403 (biochemical reaction): 3Z,6Z,9Z-dodecatrienoyl-CoA => 2E,6Z,9Z-dodecatrienoyl-CoA
   catalyst: ECI1
   PMID 7818490
70. id2d150868 (biochemical reaction): 2E,7Z-tetradecadienoyl-CoA => 3S-hydroxy-7Z-tetradecadienoyl-CoA
   catalyst: ECHS1
   PMID 26251176
71. idbfa91979 (biochemical reaction): 3E,7Z,10Z,13Z,16Z,19Z-docosahexaenoyl-CoA => 2E,7Z,10Z,13Z,16Z,19Z-docosahexaenoyl-CoA
72. id6d8d18de (biochemical reaction): 2E,9Z,12Z,15Z-octadecatetraenoyl-CoA => 3S-hydroxy-9Z,12Z,15Z-octadecatrienoyl-CoA
73. id26b63c4d (biochemical reaction): 7Z,10Z-hexadecadienoyl-CoA => 2E,7Z,10Z-hexadecatrienoyl-CoA
74. id218976: 3-oxo-7Z-decenoyl-CoA <=> 5Z-octenoyl-CoA
   catalyst: ACAA2
   3-ketoacyl-CoA thiolase
75. idac381491 (biochemical reaction): Decanoyl-CoA => 2E-Decenoyl-CoA
   catalyst: ACADSB
   rhea 48176, PMID 7698750
76. idda5abcb6 (biochemical reaction): alpha-Linolenic acid => 9Z,12Z,15Z-octadecatrienoyl-CoA
77. id487b9f70 (biochemical reaction): 2E,5Z,8Z,11Z,14Z,17Z-eicosahexaenoyl-CoA => 3S-Hydroxy-5Z,8Z,11Z,14Z,17Z-eicosapentaenoyl-CoA
78. id5fc1059 (biochemical reaction): 3S-hydroxylauroyl-CoA => 3-oxo-lauroyl-CoA
   catalyst: HSD17B10
   rhea 31180, PMID 9553139
79. id3d9d01dc (biochemical reaction): 3-oxostearoyl-CoA => Palmitoyl-CoA
80. id7649ff6a (biochemical reaction): 2E,7Z-hexadacadienoyl-CoA => 3S-Hydroxy-7Z-hexadecenoyl-CoA
   rhea 47437
81. ida16a34ce (biochemical reaction): 3Z,6Z,9Z,12Z-octadecatetraenoyl-CoA => 2E,6Z,9Z,12Z-octadecatetraenoyl-CoA
82. id6046c238 (biochemical reaction): Docosahexaenoic acid => docosahexaenoyl-CoA
   rhea 44932
83. idea2eb3ca (biochemical reaction): 3S-Hydroxy-7Z,10Z,13Z-hexadecatrienoyl-CoA => 3oxo-7Z,10Z,13Z-hexadecatrienoyl-CoA
   catalyst: HSD17B10
   PMID 9553139
84. id5aaaac11 (biochemical reaction): Arachidonic acid => Arachidonyl-CoA
   catalyst: Long-chain-fatty-acid--CoA ligase
85. id6e61d801 (biochemical reaction): 3-oxo-9Z,12Z,15Z-octadecatrienoyl-CoA => 7Z,10Z,13Z-hexadecatrienoyl-CoA
86. idff566176 (biochemical reaction): 5Z,8Z,11Z-tetradecatrienoyl-CoA => 2E,5Z,8Z,11Z-tetradecatetraenoyl-CoA
   catalyst: ACADSB
   PMID 7698750
87. id204f3305 (biochemical reaction): 2E,5Z,8Z-tetradecatrienoyl-CoA => 3S-hydroxy-5Z,8Z-tetradecadienoyl-CoA
   catalyst: ECHS1
   PMID 26251176
88. id55fb731b (biochemical reaction): 2E,4Z,7Z,10Z,13Z-hexadecapentaenoyl-CoA => 3E,7Z,10Z,13Z-hexadecatetraenoyl-CoA
89. id9adec1ea (biochemical reaction): 3Z-decenoyl-CoA => 2E-Decenoyl-CoA
   catalyst: ECI1
   rhea 23717, PMID 7818490
90. id2ca02b45 (biochemical reaction): Linoleic acid => Linoleoyl-CoA
   catalyst: Long-chain-fatty-acid--CoA ligase
   rhea 33652
   EC:6.2.1.3
91. id8b9d324e (biochemical reaction): 3S-Hydroxymyristoyl-CoA => 3-oxo-myristoyl-CoA
   catalyst: HSD17B10
   rhea 31168, PMID 9553139
92. id469c053b (biochemical reaction): 3-oxopalmitoyl-CoA => myristoyl-CoA
   catalyst: ACAA2
93. idefb04f45 (biochemical reaction): 2E,7Z-decadienoyl-CoA => 3S-Hydroxy-7Z-decenoyl-CoA
   catalyst: ECHS1
   PMID 26251176
94. idae8f6802 (biochemical reaction): 9Z-palmitoleic acid => 9-palmitoleoyl-CoA
   catalyst: ACSL3
   rhea 33647
95. idef702524 (biochemical reaction): 3-oxo-butanoyl-CoA => Acetyl-CoA
   catalyst: ACAA2
96. id538034f7 (biochemical reaction): 3Z-dodecenoyl-CoA => 2E-Dodecenoyl-CoA
   catalyst: ECI1
   PMID 7818490
97. id6189bc43 (biochemical reaction): 2E-hexadecenoyl-CoA => 3S-hydroxypalmitoyl-CoA
   catalyst: ECHS1
   rhea 31165, PMID 26251176
98. idd54dee0f (biochemical reaction): 3S-Hydroxy-5Z,8Z,11Z,14Z,17Z-eicosapentaenoyl-CoA => 3-oxo-Hydroxy-5Z,8Z,11Z,14Z,17Z-eicosapentaenoyl-CoA
99. id6376064c (biochemical reaction): 3-oxo-5Z-octenoyl-CoA => 3Z-hexenoyl-CoA
   catalyst: ACAA2
100. idc55cf0cc (biochemical reaction): 3S-hydroxy-9Z,12Z-octadecadienoyl-CoA => (9Z,12Z)-3-oxolinoleoyl-CoA
101. id930f6f1 (biochemical reaction): 2E,5Z,8Z,11Z,14Z-eicosapentaenoyl-CoA => 3S-Hydroxy-arachidonoyl-CoA
102. id95558681 (biochemical reaction): 3-oxo-5Z-tetradecenoyl-CoA => 3Z-dodecenoyl-CoA
   catalyst: ACAA2
   rhea 47461
103. id3dc82a0d (biochemical reaction): 3S-Hydroxy-arachidonoyl-CoA => 3-oxo-arachidonoyl-CoA

104. id9b861c14 (biochemical reaction): 3-oxo-5Z,8Z,11Z-tetradecatrienoyl-CoA => 3Z,6Z,9Z-dodecatrienoyl-CoA
   catalyst: ACAA2
105. id21effe7d (biochemical reaction): 4Z-decenoyl-CoA => 2E,4Z-decadienoyl-CoA
   catalyst: ACADSB
   PMID 7698750
106. id66075731 (biochemical reaction): Palmitic acid => Palmitoyl-CoA
   catalyst: Long-chain-fatty-acid--CoA ligase
   rhea 30751
107. id71143f96 (biochemical reaction): 3-oxo-arachidonoyl-CoA
 => 3Z,6Z,9Z,12Z-octadecatetraenoyl-CoA
108. idf51d64c5 (biochemical reaction): 3S-Hydroxy-dodecadienoyl-CoA => 3-oxo-dodecadienoyl-CoA
   catalyst: HSD17B10
   PMID 9553139
109. id1f80c491 (biochemical reaction): 3S-hydroxyhexanoyl-CoA => 3-Oxohexanoyl-CoA
   catalyst: HSD17B10
   rhea 31144, PMID 9553139
110. ide9ef6d2a (biochemical reaction): 4Z,7Z,10Z,13Z-hexadecatetraenoyl-CoA => 2E,4Z,7Z,10Z,13Z-hexadecapentaenoyl-CoA
111. id219016: 3S-Hydroxy-5Z-dodecenoyl-CoA <=> 3-oxo-5Z-dodecenoyl-CoA
   3-hydroxyacyl-CoA dehydrogenase
112. id3964e9b5 (biochemical reaction): (2E,9Z,12Z)-octadecatrienoyl-CoA => 3S-hydroxy-9Z,12Z-octadecadienoyl-CoA
113. id37011a09 (biochemical reaction): 2E-octanoyl-CoA => 3S-hydroxy-octanoyl-CoA
   catalyst: ECHS1
   rhea 31201, PMID 26251176
114. ideb26107e (biochemical reaction): 2E,7Z,10Z-hexadecatrienoyl-CoA => 3S-hydroxy-7Z,10Z-hexadecadienoyl-CoA
   catalyst: ECHS1
   PMID 26251176
115. id833a9930 (biochemical reaction): Butyryl-CoA => 2E-butanoyl-CoA
   catalyst: ACADSB
   rhea 24004, PMID 7698750
116. id5aef94eb (biochemical reaction): docosahexaenoyl-CoA => 2E,4E,7Z,10Z,13Z,16Z,19Z-Docosaheptaenoyl-CoA
117. id218980: 2E,5Z-octadienoyl-CoA <=> 3S-Hydroxy-5Z-octenoyl-CoA
   catalyst: ECHS1
   PMID 26251176
   enoyl-CoA hydratase
118. idad938c12 (biochemical reaction): 2E,9Z-octadecadienoyl-CoA => 3S-Hydroxy-oleoyl-CoA
   rhea 47425
119. id2e33c743 (biochemical reaction): 2E,5Z,8Z,11Z-tetradecatetraenoyl-CoA => 3S-Hydroxy-5Z,8Z,11Z-tetradecatrienoyl-CoA
   catalyst: ECHS1
   PMID 26251176
120. id3c22901f (biochemical reaction): 5Z,8Z,11Z,14Z,17Z-eicosapentaenoic acid => 5Z,8Z,11Z,14Z,17Z-eicosapentaenoyl-CoA
   catalyst: ACSL3
   rhea 67848
121. ida6611905 (biochemical reaction): 2E-butanoyl-CoA => 3S-hydroxybutanoyl-CoA
   catalyst: ECHS1
   rhea 26560, PMID 26251176
122. ide0d599e7 (biochemical reaction): 9-palmitoleoyl-CoA => 2E-9Z-hexadecadienoyl-CoA
   rhea 47304
123. id88d91ed (biochemical reaction): 3-oxo-7Z-hexadecenoyl-CoA => 5Z-tetradecenoyl-CoA
   rhea 47445
124. id5a2b1e32 (biochemical reaction): Octanoyl-CoA => 2E-octanoyl-CoA
   catalyst: ACADSB
   rhea 48180, PMID 7698750
125. idfb6b5910 (biochemical reaction): 3-oxo-7Z,10Z-hexadecadienoyl-CoA => 5Z,8Z-tetradecadienoyl-CoA
126. id7fc3857c (biochemical reaction): 3S-hydroxy-5Z-tetradecadienoyl-CoA => 3-oxo-5Z-tetradecenoyl-CoA
   rhea 47457
127. id23813552 (biochemical reaction): 3-oxo-oleoyl-CoA => 7Z-hexadecenoyl-CoA
   rhea 47401
128. idee41d748 (biochemical reaction): Stearic acid => Stearoyl-CoA
   catalyst: Long-chain-fatty-acid--CoA ligase
129. id6135b7 (biochemical reaction): 3-oxo-Hydroxy-5Z,8Z,11Z,14Z,17Z-eicosapentaenoyl-CoA => 3Z,6Z,9Z,12Z,15Z-octadecapentaenoyl-CoA
130. idb04012a0 (biochemical reaction): 2E-Dodecenoyl-CoA => 3S-hydroxylauroyl-CoA
   catalyst: ECHS1
   rhea 31077, PMID 26251176
131. id4804bc87 (biochemical reaction): 3oxo-7Z,10Z,13Z-hexadecatrienoyl-CoA => 5Z,8Z,11Z-tetradecatrienoyl-CoA
   catalyst: ACAA2
132. ida9b2bd02 (biochemical reaction): 3-oxo-decanoyl-CoA => Octanoyl-CoA
   catalyst: ACAA2
   rhea 31089
133. idae092636 (biochemical reaction): 2E,6Z,9Z,12Z-octadecatetraenoyl-CoA => 3S-hydroxy-gamma-linoleoyl-CoA
134. id7626c7f6 (biochemical reaction): 3S-Hydroxy-5Z,8Z,11Z-tetradecatrienoyl-CoA => 3-oxo-5Z,8Z,11Z-tetradecatrienoyl-CoA
   catalyst: HSD17B10
   PMID 9553139
135. id971e5f28 (biochemical reaction): 3E,7Z,10Z,13Z-hexadecatetraenoyl-CoA => 2E,7Z,10Z,13Z-hexadecatetraenoyl-CoA
136. id8854bc35 (biochemical reaction): Linoleoyl-CoA => (2E,9Z,12Z)-octadecatrienoyl-CoA
   rhea 48188
137. id1575baeb (biochemical reaction): 3E,7Z,10Z-hexadecatrienoyl-CoA => 2E,7Z,10Z-hexadecatrienoyl-CoA
138. idb6f3ffb0 (biochemical reaction): 3S-hydroxy-gamma-linoleoyl-CoA => 3-oxo-gamma-linoleoyl-CoA
139. id4327c9d1 (biochemical reaction): 3S-hydroxybutanoyl-CoA => 3-oxo-butanoyl-CoA
   catalyst: HSD17B10
   rhea 16197, PMID 9553139
140. idccc45351 (biochemical reaction): 3-Oxohexanoyl-CoA => Butyryl-CoA
   catalyst: ACAA2
   rhea 31113
141. id219008: 3S-hydroxy-7Z-tetradecadienoyl-CoA <=> 3-oxo-7Z-tetradecadienoyl-CoA
   3-hydroxyacyl-CoA dehydrogenase
142. id1c7bbc84 (biochemical reaction): 3S-hydroxypalmitoyl-CoA => 3-oxopalmitoyl-CoA
   catalyst: HSD17B10
   rhea 31160, PMID 9553139
143. idd9814be8 (biochemical reaction): 3S-Hydroxy-oleoyl-CoA => 3-oxo-oleoyl-CoA
   rhea 47429